Construction of a Chimeric Biosynthetic Pathway for the de novo Biosynthesis of Rosmarinic Acid in Escherichia coli
PMC4264569
